MNXR182135: RXN-11080.c.metaexp.NADP_NADPH

Reaction: trans,octa-cis-decaprenylphospho-beta-D-erythro-pentofuranosid-2-ulose (MNXM1364643) + H(+) (MNXM1) + NADPH (MNXM738702) = trans,octa-cis-decaprenylphospho-beta-D-ribofuranose (MNXM1364647) + NADP(+) (MNXM5)
Mass and charge balanced.

The same reaction in each source database:
- ModelSEED rxn37037 (RXN-11080.c.metaexp.NADP_NADPH): NADP + DPR = NADPH + H+ + DPX
